Organism: Homo sapiens

Regulation collected from pathway and interaction resources:
1. CSNK2A1 (Casein kinase II subunit alpha) inhibits [this gene product] [ELM, PhosphoSite, SIGNOR; PMID 26980766]
2. SPOP (Speckle-type POZ protein) inhibits [this gene product] [SIGNOR; PMID 22085717]
3. Signalling regulators without a cited paper, each acts on [this gene product]: TRIM24 [PhosphoPoint]
4. NFKB1 complex represses transcription of [this gene product] [ExTRI, NTNU.Curated; PMID 19165610, 21765477]
5. NFKB1+NFKB2 complex represses transcription of [this gene product] [ExTRI, NTNU.Curated; PMID 19165610, 21765477]
6. NFKB1+REL complex represses transcription of [this gene product] [ExTRI, NTNU.Curated; PMID 19165610, 21765477]
7. NFKB1+RELA complex represses transcription of [this gene product] [ExTRI, NTNU.Curated; PMID 19165610, 21765477]
8. NFKB1+RELB complex represses transcription of [this gene product] [ExTRI, NTNU.Curated; PMID 19165610, 21765477]
9. NFKB2 complex represses transcription of [this gene product] [ExTRI, NTNU.Curated; PMID 19165610, 21765477]
10. NFKB2+REL complex represses transcription of [this gene product] [ExTRI, NTNU.Curated; PMID 19165610, 21765477]
11. NFKB2+RELA complex represses transcription of [this gene product] [ExTRI, NTNU.Curated; PMID 19165610, 21765477]
12. NFKB2+RELB complex represses transcription of [this gene product] [ExTRI, NTNU.Curated; PMID 19165610, 21765477]
13. REL complex represses transcription of [this gene product] [ExTRI, NTNU.Curated; PMID 19165610, 21765477]
14. RELA complex represses transcription of [this gene product] [ExTRI, NTNU.Curated; PMID 19165610, 21765477]
15. RELA (Transcription factor p65) represses transcription of [this gene product] [ExTRI, NTNU.Curated; PMID 19165610, 21765477]
16. RELA+RELB complex represses transcription of [this gene product] [ExTRI, NTNU.Curated; PMID 19165610, 21765477]
17. RELB complex represses transcription of [this gene product] [ExTRI, NTNU.Curated; PMID 19165610, 21765477]
18. REL+RELA complex represses transcription of [this gene product] [ExTRI, NTNU.Curated; PMID 19165610, 21765477]
19. REL+RELB complex represses transcription of [this gene product] [ExTRI, NTNU.Curated; PMID 19165610, 21765477]
20. hsa-miR-10b* targets the mRNA of [this gene product] [miRTarBase; PMID 34096224]
21. hsa-miR-141-3p targets the mRNA of [this gene product] [miRTarBase; PMID 34096224]
22. hsa-miR-146a-3p targets the mRNA of [this gene product] [miRTarBase; PMID 34096224]
23. hsa-miR-146b-3p targets the mRNA of [this gene product] [miRTarBase; PMID 34096224]
24. hsa-miR-147a targets the mRNA of [this gene product] [miRTarBase; PMID 31628639]
25. hsa-miR-200b-3p targets the mRNA of [this gene product] [miRTarBase; PMID 34096224]
26. hsa-miR-200c targets the mRNA of [this gene product] [miRTarBase; PMID 34096224]
27. hsa-miR-335* targets the mRNA of [this gene product] [miRTarBase; PMID 34096224]
28. hsa-miR-373-3p targets the mRNA of [this gene product] [miRTarBase; PMID 34096224]
29. hsa-miR-429 targets the mRNA of [this gene product] [miRTarBase; PMID 34096224]
30. hsa-miR-520c-3p targets the mRNA of [this gene product] [miRTarBase; PMID 34096224]
31. Phosphorylation at Ser30 by CSNK2A1 [PhosphoSite, SIGNOR; PMID 26980766]
32. Binding partners, no direction known: ARID4A [BioGRID, HINT, HPRD, Lit-BM-17, SPIKE; PMID 18211900, 16919237, 33961781, 14581478, 17145710]; DNAJB6 [HPRD, Lit-BM-17, SPIKE; PMID 16919237, 17145710]; EEF1A1 [HPRD, SPIKE; PMID 16169070]; GOLGB1 [HPRD, SPIKE; PMID 16169070]; HDAC1 [HINT, HPRD, IntAct, SPIKE; PMID 15451426, 16919237, 21258344, 23752268, 26496610, 33961781, 17145710]; HDAC2 [HINT, HPRD, IntAct, SPIKE; PMID 16919237, 21258344, 23752268, 15451426, 17145710]; HDAC3 [HINT, SPIKE; PMID 16919237, 17227585, 17145710]; HDAC4 [HPRD, SPIKE; PMID 16919237, 17145710]; HDAC5 [HPRD, SPIKE; PMID 16919237, 17145710]; HDAC6 [HPRD, SPIKE; PMID 16919237, 17145710]; HSP90AA1 [HPRD, SPIKE; PMID 16919237, 17145710]; KPNA5 [HPRD, SPIKE; PMID 16919237, 17145710]; LRIF1 [HPRD, SPIKE; PMID 16169070]; NMI [HINT, IntAct, Lit-BM-17, SPIKE; PMID 16919237, 30217970, 25416956, 31515488, 17145710]; SAP30 [HINT, HPRD; PMID 15451426, 26496610, 33961781]; SIN3A [BioGRID, HINT, HPRD; PMID 23390556, 15451426, 21258344]; SMARCE1 [HINT, HPRD, IntAct, Lit-BM-17, SPIKE; PMID 16919237, 25416956, 17145710]; SMTN [HPRD, SPIKE; PMID 16919237, 17145710]; SUDS3 [HINT, Lit-BM-17, SPIKE; PMID 14581478, 16919237, 17145710]; TAF1 [HPRD, SPIKE; PMID 16919237, 17145710]

Intercellular roles and location: intracellular

Target: BRMS1
Identifier: Q9HCU9
Protein name: Breast cancer metastasis-suppressor 1